peptidoglycan cross-bridge biosynthesis IV (Weissella viridescens) (MetaCyc pathway)

2 reactions in ModelSEED biochemistry, ordered through shared intermediates.

1. UDPMurAc(oyl-L-Ala-D-gamma-Glu-L-Lys-D-Ala-D-Ala) + Charged-ALA-tRNAs <=> UDP-N-acetylmuramoyl-L-alanyl-D-glutamyl-N6-(L-alanyl)-L-lysyl-D- alanyl-D-alanine + ALA-tRNAs
  uridine diphosphoacetylmuramoylpentapeptide lysine N6-alanyltransferase, rxn17489; EC 2.3.2.10
2. H+ + UDP-N-acetylmuramoyl-L-alanyl-D-glutamyl-N6-(L-alanyl)-L-lysyl-D- alanyl-D-alanine + Charged-SER-tRNAs <=> UDP-N-acetylmuramoyl-L-alanyl-D-glutamyl-N6-(L-alanyl-L-seryl)-L-lysyl-D-alanyl-D-alanine + SER-tRNAs
  RXN-11311.c, rxn21626; EC 2.3.2.-

Classes: Peptidoglycan Cross-Bridge Biosynthesis; Cell Wall Biosynthesis; Cell Structure Biosynthesis